A KEGG ortholog group

## Pathways
* Cell adhesion molecules (map04514)

## Functional classification
* KEGG Orthology (KO) > Brite Hierarchies > Protein families: signaling and cellular processes > Cell adhesion molecules
* Cell adhesion molecules > Immunoglobulin superfamily > IgLON family

This ortholog is neuronal growth regulator 1.
KEGG ortholog K06775
Symbol: NEGR1

## Genes in model organisms
* Homo sapiens (human): NEGR1
* Mus musculus (house mouse): Negr1
* Rattus norvegicus (rat): Negr1
* Danio rerio (zebrafish): negr1

## References
* Schafer M et al. Neurotractin/kilon promotes neurite outgrowth and is expressed on reactive astrocytes after entorhinal cortex lesion. Mol Cell Neurosci 29:580-90 (2005) doi:10.1016/j.mcn.2005.04.010
